SynGO synapse annotation of Tfrc
GO-CAM causal activity model. Organism: Mus musculus.
Rationale: Fig S1B: Subcellular distribution pattern of TFR was similar to other synaptic proteins suggesting synaptic location. Fig1A-D: Immunofluorescence staining in hippocampal neurons showed that TFR largely co-localized with the postsynaptic marker PSD95 but rarely with pre-synaptic protein synaptophysin and partially co-localized with AMPA receptor subunits GluR1 and GluR2. Fig1E: Quantification of the colocalisation index shows higher colocalisation of TFR with postsynaptic marker PSD95 compared to presynaptic marker synaptophysin. Fig1G: TFR KO hippocampal neurons demonstrate an ablation of the anti-TFR signal indicating specificity of the antibody.. Experimental description: The hippocampal culture was derived from E14.5-E18.5 mice embryos. antibody: TFR (mAb, Invitrogen) Genotype was determined by PCR with TFR (Forward 5'-CAGTAATCCCAGAGGAATCATTAG-3' and Reverse 5'-CTAAACCGGGTGTATGACAATG-3') primers. nucleotide BLAST of the latter confirms this is NM_001357298 gene=Tfrc

Annotated activities:
1. activity of Tfrc [PMID 26880306]
   occurs in: postsynapse (part of hippocampal formation) [PMID 26880306]

Gene products: Tfrc